Kinetic measurements of one enzymatic reaction
Rhodococcus erythropolis: NDMA-dependent alcohol dehydrogenase (EC 1.1.99.36), P81747. Source: Nicotinoprotein (NADH-containing) alcohol dehydrogenase from Rhodococcus erythropolis DSM 1069: an efficient catalyst for coenzyme-independent oxidation of a broad spectrum of alcohols and the interconversion of alcohols and aldehydes (PMID 10784035).
  forward direction; rate law Allosteric feedback inhibition; pH 7, 20 °C; concentration(1-Phenylpropan-1-ol) 1e-06 to 0.2 M, Ki(1-Phenylpropan-1-ol) 0.022 M, concentration(N,N-Dimethyl-4-nitrosoaniline) 2.8e-05 M, Vmax/Km(1-Phenylpropan-1-ol) 25 s^-1 g^-1, Vmax 1.4e-05 mol s^-1 g^-1, Km(1-Phenylpropan-1-ol) 0.00055 M

Reaction: N,N-Dimethyl-4-nitrosoaniline + 1-Phenylpropan-1-ol <-> 4-(Hydroxylamino)-N,N-dimethylaniline + 1-Phenylpropan-1-one (SABIO-RK)